Curated chemical-gene interactions, Comparative Toxicogenomics Database
Organism: Caenorhabditis elegans

The compound results in decreased localization of protein:
- skn-1 (PMID 39519584)

Interactions in context:
- SKN-1 gene mutant form results in increased susceptibility to the compound (PMID 39519584)

Effects on cell and tissue processes:
- SKN-1 gene mutant form promotes the reaction [the compound results in increased adipose tissue development], in Intestines, Oocytes, Subcutaneous Tissue (PMID 39519584)
- the compound results in increased adipose tissue development, in Intestines, Oocytes, Subcutaneous Tissue (PMID 39519584)
- SKN-1 gene mutant form promotes the reaction [the compound affects determination of adult lifespan] (PMID 39519584)
- the compound affects determination of adult lifespan (PMID 39519584)

Compound: Sodium Benzoate (MeSH D020160)
